Galactoside alpha-(1,2)-fucosyltransferase 2 (gene FUT2, UniProt Q28113, HMDBP13565); also called Alpha(1,2)FT 2, Fucosyltransferase 2, GDP-L-fucose:beta-D-galactoside 2-alpha-L-fucosyltransferase 2, Secretor factor, Type 1 galactoside alpha-(1,2)-fucosyltransferase FUT2, Type 2 galactoside alpha-(1,2)-fucosyltransferase FUT2, Se

Organism: Bos taurus
EC: 2.4.1.69, 2.4.1.344
Specific function: Catalyzes the transfer of L-fucose, from a guanosine diphosphate-beta-L-fucose, to the terminal galactose on both O- and N-linked glycans chains of cell surface glycoproteins and glycolipids and the resulting epitope regulates several processes such as cell-cell interaction including host-microbe interaction, cell surface expression and cell proliferation (PubMed:10814703). Preferentially fucosylates gangliosides GA1 and GM1 in the antrum, cecum and colon and in the female reproductive organs. Fucosylated host glycoproteins or glycolipids mediate interaction with intestinal microbiota influencing its composition (By similarity). Creates a soluble precursor oligosaccharide FuC-alpha ((1,2)Galbeta-) called the H antigen which is an essential substrate for the final step in the soluble ABO blood group antigen synthesis pathway (PubMed:20506485).
Domains: Glyco_transf_11 (PF01531)

Pathways:
Glycosphingolipid biosynthesis - globo and isoglobo series (map00603); Glycosphingolipid biosynthesis - lacto and neolacto series (map00601); protein glycosylation

Associated metabolites:
Globo-H

Gene Ontology:
Biological process: protein glycosylation; fucosylation; glycolipid metabolic process; regulation of cell adhesion; carbohydrate metabolic process; regulation of endothelial cell proliferation
Cellular component: Golgi cisterna membrane; integral to membrane
Molecular function: galactoside 2-alpha-L-fucosyltransferase activity; alpha-(1,2)-fucosyltransferase activity

References:
PMID 10814703, PMID 20506485